HTH-type transcriptional repressor RspR (rspR, b1540, UniProt P0ACM2)

Organism: Escherichia coli K-12 MG1655
General function: transcription, DNA-templated
Specific function: Repressor of the rspAB operon. Acts by binding directly to the upstream region of rspA.

Gene Ontology:
Function: DNA binding; sequence-specific DNA binding transcription factor activity; transcription, DNA-templated